One subsystem of Kulyashov2020 - Genome-Scale Metabolic Model for Geobacillus icigianus (BioModels BIOMD0000001091), a genome-scale metabolic model of Geobacillus icigianus: 40 reactions and 51 genes.
The model assigns no subsystems; reactions are grouped by the KEGG pathway of their KEGG reaction, so a group may be only a fragment of its pathway.

1. Uroporphyrinogen I carboxy-lyase, EC 4.1.1.37
   4 H+ + UroporphyrinogenI <=> 4 CO2 + CoproporphyrinogenI  (cytosol)
   Genes: EP10_07645

2. S-adenosyl-L-methionine:precorrin-4 C20-methyltransferase, EC 2.1.1.130
   S-Adenosyl-L-methionine + Precorrin 2 <=> S-Adenosyl-homocysteine + H+ + Precorrin 3A  (cytosol)
   Genes: EP10_11165 or KFX32855.1

3. cobalt-precorrin-4 methyltransferase, EC 2.1.1.133
   S-Adenosyl-L-methionine + Cobalt-precorrin 4 <=> S-Adenosyl-homocysteine + Cobalt-precorrin 5 + H+  (cytosol)
   Genes: EP10_11170

4. S-adenosyl-L-methionine:precorrin-4 C11 methyltransferase, EC 2.1.1.133
   S-Adenosyl-L-methionine + Precorrin 4 <=> S-Adenosyl-homocysteine + H+ + Precorrin 5  (cytosol)
   Genes: EP10_11170

5. S-adenosyl-L-methionine:precorrin-3B C17-methyltransferase, EC 2.1.1.131
   S-Adenosyl-L-methionine + Precorrin 3B <=> S-Adenosyl-homocysteine + 2 H+ + Precorrin 4  (cytosol)
   Genes: EP10_11135

6. R05809, EC 2.1.1.131
   S-Adenosyl-L-methionine + Cobalt-precorrin 3 <=> S-Adenosyl-homocysteine + Cobalt-precorrin 4  (cytosol)
   Genes: EP10_11135

7. cobalt-precorrin 5A acylhydrolase, EC 3.7.1.12
   Cobalt-precorrin 5 + H2O <=> Acetaldehyde + Cobalt-precorrin 5B  (cytosol)
   Genes: KFX32857.1 or (KFX31998.1 and EP10_13595)

8. ATP:cob(I)yrinic acid-a,c-diamide Cobeta-adenosyltransferase, EC 2.5.1.17
   ATP + Cob(I)yrinate diamide + H+ <=> Adenosyl cobyrinate diamide + Triphosphate  (cytosol)
   Genes: EP10_11200

9. R05225, EC 6.3.5.10
   Adenosyl cobyrinate diamide + 4 ATP + 4 L-Glutamine + 4 H2O <=> Adenosylcobyric acid + 4 ADP + 4 L-Glutamate + 4 H+ + 4 Phosphate  (cytosol)
   Genes: EP10_11185

10. adenosylcobyric acid:(R)-1-aminopropan-2-yl phosphate ligase, EC 6.3.1.10
   Adenosylcobyric acid + (R)-1-Aminopropan-2-yl phosphate + ATP <=> Adenosyl cobinamide phosphate + ADP + H+ + Phosphate  (cytosol)
   Genes: EP10_12045

11. R05221, EC 2.7.1.156
   Adenosyl cobinamide + ATP <=> Adenosyl cobinamide phosphate + ADP + H+  (cytosol)
   Genes: EP10_12055

12. R05222, EC 2.7.7.62
   Adenosyl cobinamide phosphate + GTP <=> Adenosylcobinamide-GDP + H+ + PPi  (cytosol)
   Genes: EP10_12055

13. R05223, EC 2.7.8.26
   Adenosylcobinamide-GDP + alpha-Ribazole <=> Calomide + GMP + H+  (cytosol)
   Genes: EP10_12060 and KFX32622.1

14. rxn04413, EC 2.7.1.156
   Adenosyl cobinamide + GTP <=> Adenosyl cobinamide phosphate + GDP + H+  (cytosol)
   Genes: EP10_12055

15. adenosylcobinamide amidohydrolase, EC 3.5.1.90
   Adenosylcobyric acid + 1-Aminopropan-2-ol <=> Adenosyl cobinamide + H2O  (cytosol)
   Genes: EP10_12040

16. ATP:cobinamide Cobeta-adenosyltransferase, EC 2.5.1.17
   ATP + Cobinamide + H+ <=> Adenosyl cobinamide + Triphosphate  (cytosol)
   Genes: EP10_11200

17. adenosylcobyric acid:(R)-1-aminopropan-2-ol ligase (ADP-forming), EC 6.3.1.10
   Adenosylcobyric acid + 1-Aminopropan-2-ol + ATP <=> Adenosyl cobinamide + ADP + H+ + Phosphate  (cytosol)
   Genes: EP10_12045

18. R05224, EC 6.3.5.9
   2 ATP + 2 L-Glutamine + 2 H2O + Hydrogenobyrinate <=> 2 ADP + 2 L-Glutamate + 2 H+ + Hydrogenobyrinate diamide + 2 Phosphate  (cytosol)
   Genes: KFX33664.1 and KFX34322.1 and KFX34323.1

19. L-glutamate:tRNA(Glu) ligase (AMP-forming), EC 6.1.1.17, 6.1.1.24
   ATP + L-Glutamate + tRNA-Glu => AMP + L-Glutamyl-tRNA-Glu + H+ + PPi  (cytosol)
   Genes: KFX32754.1 and EP10_11890

20. L-glutamate-semialdehyde: NADP+ oxidoreductase(L-glutamyl-tRNA(Glu)-forming), EC 1.2.1.70
   L-Glutamyl-tRNA-Glu + H+ + NADPH <=> L-Glutamate1-semialdehyde + NADP + tRNA-Glu  (cytosol)
   Genes: EP10_09530 and KFX33289.1

21. (S)-4-Amino-5-oxopentanoate 4,5-aminomutase, EC 5.4.3.8
   5-Aminolevulinate <=> L-Glutamate1-semialdehyde  (cytosol)
   Genes: EP10_14020 and KFX33284.1 and KFX35026.1 and EP10_05255 and EP10_09505

22. cobyrinate:L-glutamine amido-ligase (ADP-forming), EC 6.3.5.11
   2 ATP + Cobyrinate + 2 L-Glutamine + 2 H2O <=> 2 ADP + Cob(II)yrinate diamide + 2 L-Glutamate + 2 H+ + 2 Phosphate  (cytosol)
   Genes: KFX31136.1 and KFX32858.1

23. 5-aminolevulinate hydro-lyase (adding 5-aminolevulinate and cyclizing; porphobilinogen-forming), EC 4.2.1.24
   2 5-Aminolevulinate => 2 H2O + H+ + Porphobilinogen  (cytosol)
   Genes: EP10_09510

24. porphobilinogen:(4-[2-carboxyethyl]-3-[carboxymethyl]pyrrol-2-yl)methyltransferase (hydrolysing), EC 2.5.1.61
   H2O + 4 Porphobilinogen => Hydroxymethylbilane + 4 NH3  (cytosol)
   Genes: EP10_09520 and KFX33287.1

25. Hydroxymethylbilane hydro-lyase(cyclizing), EC 4.2.1.75
   Hydroxymethylbilane <=> H2O + UroporphyrinogenIII  (cytosol)
   Genes: KFX32831.1 and KFX33286.1 and EP10_09515

26. Uroporphyrinogen-III carboxy-lyase, EC 4.1.1.37
   4 H+ + UroporphyrinogenIII <=> 4 CO2 + CoproporphyrinogenIII  (cytosol)
   Genes: EP10_07645

27. coproporphyrinogen-III:S-adenosyl-L-methionine oxidoreductase(decarboxylating), EC 1.3.98.3, 1.3.99.22
   2 S-Adenosyl-L-methionine + CoproporphyrinogenIII <=> 2 CO2 + 2 5'-Deoxyadenosine + 2 L-Methionine + ProtoporphyrinogenIX  (cytosol)
   Genes: EP10_04160

28. Coproporphyrinogen:oxygen oxidoreductase(decarboxylating), EC 1.3.3.3
   CoproporphyrinogenIII + 2 H+ + O2 <=> 2 CO2 + 2 H2O + ProtoporphyrinogenIX  (cytosol)
   Genes: EP10_05345

29. protoporphyrinogen-IX:oxygen oxidoreductase, EC 1.3.3.4
   3 O2 + 2 ProtoporphyrinogenIX <=> 6 H2O + 2 Protoporphyrin  (cytosol)
   Genes: EP10_07655

30. protoheme ferro-lyase (protoporphyrin-forming), EC 4.99.1.1
   Fe2+ + Protoporphyrin <=> 2 H+ + Heme  (cytosol)
   Genes: EP10_07650

31. protoheme IX farnesyltransferase, EC 2.5.1.-
   Farnesyldiphosphate + H2O + Heme <=> H+ + hemeO + PPi  (cytosol)
   Genes: EP10_14425

32. L-threonine-O-3-phosphate carboxy-lyase, EC 4.1.1.81
   H+ + L-Threonine phosphate => (R)-1-Aminopropan-2-yl phosphate + CO2  (cytosol)
   Genes: EP10_12050

33. R05814, EC 5.4.1.2, 5.4.99.60
   Cobalt-precorrin 8 + 2 H+ <=> Cobyrinate  (cytosol)
   Genes: EP10_11150 or (KFX35363.1 and EP10_01870)

34. Nicotinate-nucleotide:dimethylbenzimidazole phospho-D-ribosyltransferase, EC 2.4.2.21
   Dimethylbenzimidazole + Nicotinate ribonucleotide <=> alpha-Ribazole 5'-phosphate + H+ + Niacin  (cytosol)
   Genes: KFX32860.1 and EP10_11190

35. R04594, EC 3.1.3.73
   alpha-Ribazole 5'-phosphate + H2O => Phosphate + alpha-Ribazole  (cytosol)
   Genes: EP10_12065

36. S-Adenosyl-L-methionine:uroporphyrin-III C-methyltransferase, EC 4.99.1.4
   2 H+ + Siroheme <=> Fe2+ + Sirohydrochlorin  (cytosol)
   Genes: KFX32988.1

37. Fe(II):oxygen oxidoreductase, EC 1.16.3.1
   4 Fe2+ + 4 H+ + O2 <=> 4 fe3 + 2 H2O  (cytosol)
   Genes: EP10_02485

38. sirohydrochlorin cobalt-lyase, EC 4.99.1.3
   Co2+ + Sirohydrochlorin <=> Cobalt-precorrin 2 + 2 H+  (cytosol)
   Genes: EP10_11140 and KFX32851.1

39. Precorrin 8X 11,12-methylmutase, EC 5.4.99.61, 5.4.1.2
   3 H+ + Precorrin 8 <=> Hydrogenobyrinate  (cytosol)
   Genes: EP10_11150 or (KFX35363.1 and EP10_01870)

40. S-Adenosyl-L-methionine:uroporphyrin-III C-methyltransferase, EC 1.3.1.76
   NAD + Precorrin 2 => 2 H+ + NADH + Sirohydrochlorin  (cytosol)

Genes: EP10_07645, EP10_11170, EP10_12045, EP10_11165, KFX32855.1, EP10_09520, KFX33287.1, KFX32831.1, KFX33286.1, EP10_09515, EP10_11200, KFX33664.1, KFX34322.1, KFX34323.1, KFX32754.1, EP10_11890, EP10_09510, EP10_12050, EP10_12055, EP10_14020, KFX33284.1, KFX35026.1, EP10_05255, EP10_09505, EP10_11185, EP10_11150, KFX35363.1, EP10_01870, EP10_04160, EP10_14425, KFX32857.1, KFX31998.1, EP10_13595, EP10_11140, KFX32851.1, EP10_12065, EP10_05345, EP10_12060, KFX32622.1, EP10_07655, EP10_11135, EP10_12040, KFX31136.1, KFX32858.1, EP10_02485, KFX32860.1, EP10_11190, KFX32988.1, EP10_09530, KFX33289.1, EP10_07650

Subsystem: Porphyrin and chlorophyll metabolism